Fmo4 (MGI:MGI:2429497)
GO-CAM causal activity model. Organism: Mus musculus.

Annotated activities:
- Fmo4 acts causally upstream of or within xenobiotic catabolic process [mutant phenotype: PMID 19262426]
Other statements:
- Fmo4 has no recorded location [no data found: GO_REF:0000015]